References for The YedE/YeeE (YedE/YeeE) Family (TC 9.B.102)
============================================================

Bagchi, A. (2013). Structural analyses of the permease like protein SoxT: a member of the sulfur compound metabolizing sox operon. Gene 521: 207-210.
Dahl, J.U., C. Radon, M. Bühning, M. Nimtz, L.I. Leichert, Y. Denis, C. Jourlin-Castelli, C. Iobbi-Nivol, V. Méjean, and S. Leimkühler. (2013). The sulfur carrier protein TusA has a pleiotropic role in Escherichia coli that also affects molybdenum cofactor biosynthesis. J. Biol. Chem. 288: 5426-5442.
Darshan, N. and H.K. Manonmani. (2015). Prodigiosin and its potential applications. J Food Sci Technol 52: 5393-5407.
Gristwood, T., M.B. McNeil, J.S. Clulow, G.P. Salmond, and P.C. Fineran. (2011). PigS and PigP regulate prodigiosin biosynthesis in Serratia via differential control of divergent operons, which include predicted transporters of sulfur-containing molecules. J. Bacteriol. 193: 1076-1085.
Higgins, K.A., H. Peng, J.L. Luebke, F.M. Chang, and D.P. Giedroc. (2015). Conformational analysis and chemical reactivity of the multidomain sulfurtransferase, Staphylococcus aureus CstA. Biochemistry 54: 2385-2398.
Joshi, R. and B.B. McSpadden Gardener. (2006). Identification and Characterization of Novel Genetic Markers Associated with Biological Control Activities in Bacillus subtilis. Phytopathology 96: 145-154.
Lahiri, C., S. Mandal, W. Ghosh, B. Dam, and P. Roy. (2006). A novel gene cluster soxSRT is essential for the chemolithotrophic oxidation of thiosulfate and tetrathionate by Pseudaminobacter salicylatoxidans KCT001. Curr. Microbiol. 52: 267-273.
Lee, J., S. Ghosh, and M.H. Saier, Jr. (2017). Comparative genomic analyses of transport proteins encoded within the red algae Chondrus crispus, Galdieria sulphuraria, and Cyanidioschyzon merolae(11). J Phycol 53: 503-521.
Lee, K.Y., J.H. Kim, K.Y. Lee, J. Lee, I. Lee, Y.J. Bae, and B.J. Lee. (2013). Structural characterization of HP1264 reveals a novel fold for the flavin mononucleotide binding protein. Biochemistry 52: 1583-1593.
Lin, J., T. Peng, L. Jiang, J.Z. Ni, Q. Liu, L. Chen, and Y. Zhang. (2015). Comparative genomics reveals new candidate genes involved in selenium metabolism in prokaryotes. Genome Biol Evol 7: 664-676.
Salazar, J.K., K. Deng, M.L. Tortorello, M.T. Brandl, H. Wang, and W. Zhang. (2013). Genes ycfR, sirA and yigG contribute to the surface attachment of Salmonella enterica Typhimurium and Saintpaul to fresh produce. PLoS One 8: e57272.
Shlykov, M.A., W.H. Zheng, J.S. Chen, and M.H. Saier, Jr. (2012). Bioinformatic characterization of the 4-Toluene Sulfonate Uptake Permease (TSUP) family of transmembrane proteins. Biochim. Biophys. Acta. 1818: 703-717.
Stockdreher, Y., M. Sturm, M. Josten, H.G. Sahl, N. Dobler, R. Zigann, and C. Dahl. (2014). New proteins involved in sulfur trafficking in the cytoplasm of Allochromatium vinosum. J. Biol. Chem. 289: 12390-12403.
Teplitski, M., A. Al-Agely, and B.M. Ahmer. (2006). Contribution of the SirA regulon to biofilm formation in Salmonella enterica serovar Typhimurium. Microbiology 152: 3411-3424.